Pathway: coenzyme A biosynthesis
Organism: Methanocella arvoryzae (strain DSM 22066 / NBRC 105507 / MRE50)

Class: Cofactor biosynthesis

Member: GTP-dependent dephospho-CoA kinase, gene UNCMA_21560, UniProt Q0W6G4, EC 2.7.1.237
  3'-dephospho-CoA + GTP = GDP + CoA + H(+) [RHEA:61156]
  Function: Catalyzes the GTP-dependent phosphorylation of the 3'-hydroxyl group of dephosphocoenzyme A to form coenzyme A (CoA).
  Evidence for the pathway: by sequence model
Member: Probable L-tyrosine/L-aspartate decarboxylase, gene mfnA (UNCMA_14340), UniProt Q0W498, EC 4.1.1.11, 4.1.1.25
  L-tyrosine + H(+) = tyramine + CO2 [RHEA:14345]
  L-aspartate + H(+) = beta-alanine + CO2 [RHEA:19497]
  Cofactors: pyridoxal 5'-phosphate
  Function: Catalyzes the decarboxylation of L-tyrosine to produce tyramine for methanofuran biosynthesis. Can also catalyze the decarboxylation of L-aspartate to produce beta-alanine for coenzyme A (CoA) biosynthesis.
  Evidence for the pathway: by sequence model
